FURIN
Organism: Homo sapiens
Identifier: P09958
Protein name: Furin

Regulation collected from pathway and interaction resources:
1. FURIN (Furin) acts on FURIN [HINT, HPRD, HPRD-phos; PMID 11237874, 1629222, 24666235, 25974265, 27670069]
2. CSNK2A1 (Casein kinase II subunit alpha) acts on FURIN [PhosphoSite, iPTMnet; PMID 28743825, 8846780]
3. ARNT+HIF1A complex acts on FURIN [SPIKE; PMID 15611046]
4. NOTCH1 (Neurogenic locus notch homolog protein 1) activates FURIN [HPRD, Wang; PMID 9653148]
5. PDGFA (Platelet-derived growth factor subunit A) acts on FURIN [HPRD, HPRD-phos; PMID 12670890]
6. SERPINB8 (Serpin B8) inhibits FURIN [HPRD, Wang; PMID 9442015]
7. Signalling regulators without a cited paper, each activates FURIN: ARNT, HIF1A, SOX9, STX1A [Wang]
8. ARNT (Aryl hydrocarbon receptor nuclear translocator) regulates transcription of FURIN [PAZAR; PMID 15611046]
9. CDX2 (Homeobox protein CDX-2) induces transcription of FURIN [ExTRI, NTNU.Curated; PMID 16239403]
10. CEBPB (CCAAT/enhancer-binding protein beta) induces transcription of FURIN [ARACNe-GTEx, RegNetwork, TRED, TRRUST, DoRothEA confidence A; PMID 8132667]
11. FOXP3 (Forkhead box protein P3) regulates transcription of FURIN [HTRIdb; PMID 20554955]
12. GATA1 (Erythroid transcription factor) induces transcription of FURIN [JASPAR, TRRUST, DoRothEA confidence C; PMID 12411321]
13. HIF1A (Hypoxia-inducible factor 1-alpha) induces transcription of FURIN [ExTRI, PAZAR, TFe, DoRothEA confidence A; PMID 15611046]
14. SMAD2 (SMAD family member 2) induces transcription of FURIN [ExTRI, NTNU.Curated; PMID 11448947]
15. SOX9 (Transcription factor SOX-9) induces transcription of FURIN [ExTRI, NTNU.Curated, Pavlidis2021; PMID 17360815]
16. SP1 (Transcription factor Sp1) induces transcription of FURIN [DoRothEA-A, HTRI, HTRIdb, RegNetwork, TRED, DoRothEA confidence A; PMID 8132667]
17. hsa-miR-24-3p targets the mRNA of FURIN [miRTarBase; PMID 20945401, 22260784]
18. Cleavage at Arg86 by PDGFA [HPRD; PMID 12670890]
19. Cleavage at Arg107 by FURIN [HPRD; PMID 1629222]
20. Cleavage at Arg683 by FURIN [HPRD; PMID 11237874]
21. Cleavage at Leu708 by FURIN [HPRD; PMID 11237874]
22. Phosphorylation at Ser773 by CSNK2A1 [PhosphoSite]
23. Phosphorylation at Ser775 by CSNK2A1 [PhosphoSite]
24. Binding partners, no direction known: AP2M1 [HPRD, SPIKE; PMID 10593987, 16713569]; MSTN [HINT, IntAct; PMID 23829672, 25543063]; PACS1 [HPRD, Lit-BM-17; PMID 11331585, 9695949]

Intercellular roles and location: cell surface, extracellular, intracellular, ligand regulator, plasma membrane, receptor, secreted, transmembrane, transmembrane predicted
NetPath pathways: Notch